Relations of Homo sapiens OBSCN in HumanCyc, through Pathway Commons
Pathway Commons derived these pairs by rule from the database's reactions. Any PMIDs belong to those reactions, and may not test the pair.

OBSCN catalyses a step that follows the step catalysed by OGA [PMID 11788610].